Iron-Dextran Complex
Mus musculus, Comparative Toxicogenomics Database, MeSH D007505

Iron-Dextran Complex results in increased expression of protein:
- Col1a1, Fth1, Slc11a2, Tfr2 (PMID 27095094)
- Acsl4 (PMID 38056807)
- Bcl2l1 (PMID 20709802)
- Gstm1 (PMID 9443932)

Iron-Dextran Complex results in decreased activity of protein:
- Cyp1a1, Cyp1a2 (PMID 9443932)
- Cat (PMID 12065085)

Iron-Dextran Complex results in increased activity of protein:
- Casp3 (PMID 20709802)
- Odc1 (PMID 12065085)

Iron-Dextran Complex affects the expression of protein:
- Cacna1c (PMID 27095094)

Iron-Dextran Complex results in decreased expression of protein:
- Gpx4 (PMID 38056807)

Iron-Dextran Complex results in increased expression of mRNA:
- Hamp (PMID 27095094)

Interactions in context:
- ADIPOQ protein inhibits the reaction [Iron-Dextran Complex results in increased activity of CASP3 protein] (PMID 20709802)
- [ADIPOQ protein results in increased expression of BCL2L1 protein] inhibits the reaction [Iron-Dextran Complex results in increased activity of CASP3 protein] (PMID 20709802)
- dorsomorphin inhibits the reaction [ADIPOQ protein inhibits the reaction [Iron-Dextran Complex results in increased activity of CASP3 protein]] (PMID 20709802)
- GW 6471 inhibits the reaction [ADIPOQ protein inhibits the reaction [Iron-Dextran Complex results in increased activity of CASP3 protein]] (PMID 20709802)
- Iron-Dextran Complex inhibits the reaction [ADIPOQ protein results in increased expression of and results in increased activity of HMOX1 protein] (PMID 20709802)
- tin protoporphyrin IX inhibits the reaction [ADIPOQ protein inhibits the reaction [Iron-Dextran Complex results in increased activity of CASP3 protein]] (PMID 20709802)
- tin protoporphyrin IX promotes the reaction [Iron-Dextran Complex inhibits the reaction [ADIPOQ protein results in increased expression of and results in increased activity of HMOX1 protein]] (PMID 20709802)
- Iron-Dextran Complex affects the reaction [AHR affects the susceptibility to Tetrachlorodibenzodioxin] (PMID 9443932)
- [Iron-Dextran Complex results in increased abundance of Iron] which results in increased expression of BAX protein (PMID 33393188)
- Bilirubin promotes the reaction [Iron-Dextran Complex results in increased expression of BCL2L1 protein] (PMID 20709802)
- [pirinixic acid results in increased expression of BCL2L1 protein] inhibits the reaction [Iron-Dextran Complex results in increased activity of CASP3 protein] (PMID 20709802)
- Diltiazem inhibits the reaction [Iron-Dextran Complex affects the expression of CACNA1C protein] (PMID 27095094)
- Nimodipine inhibits the reaction [Iron-Dextran Complex affects the expression of CACNA1C protein] (PMID 27095094)
- Verapamil inhibits the reaction [Iron-Dextran Complex affects the expression of CACNA1C protein] (PMID 27095094)
- Bilirubin inhibits the reaction [Iron-Dextran Complex results in increased activity of CASP3 protein] (PMID 20709802)
- [Iron-Dextran Complex results in increased abundance of Iron] which results in increased expression of CASP3 protein (PMID 33393188)
- Iron-Dextran Complex promotes the reaction [Benzoyl Peroxide results in decreased activity of CAT protein] (PMID 12065085)
- Iron-Dextran Complex promotes the reaction [cumene hydroperoxide results in decreased activity of CAT protein] (PMID 12065085)
- Iron-Dextran Complex promotes the reaction [Hydrogen Peroxide results in decreased activity of CAT protein] (PMID 12065085)
- Iron-Dextran Complex promotes the reaction [mezerein results in decreased activity of CAT protein] (PMID 12065085)
- Iron-Dextran Complex promotes the reaction [Tetradecanoylphorbol Acetate results in decreased activity of CAT protein] (PMID 12065085)
- Diltiazem inhibits the reaction [Iron-Dextran Complex results in increased expression of COL1A1 protein] (PMID 27095094)
- Nimodipine inhibits the reaction [Iron-Dextran Complex results in increased expression of COL1A1 protein] (PMID 27095094)
- Verapamil inhibits the reaction [Iron-Dextran Complex results in increased expression of COL1A1 protein] (PMID 27095094)
- Acetylcysteine inhibits the reaction [[Iron-Dextran Complex results in increased abundance of Iron] which results in increased expression of CTSK protein] (PMID 38971422)
- Deferoxamine inhibits the reaction [[Iron-Dextran Complex results in increased abundance of Iron] which results in increased expression of CTSK protein] (PMID 38971422)
- [Iron-Dextran Complex results in increased abundance of Iron] which results in increased expression of CTSK protein (PMID 38971422)
- Iron-Dextran Complex inhibits the reaction [Tetrachlorodibenzodioxin results in increased activity of CYP1A1 protein] (PMID 9443932)
- Iron-Dextran Complex inhibits the reaction [Tetrachlorodibenzodioxin results in increased activity of CYP1A2 protein] (PMID 9443932)
- Deferoxamine inhibits the reaction [[Iron-Dextran Complex results in increased abundance of Iron] which results in increased expression of FTH1 protein] (PMID 38971422)
- Deferoxamine inhibits the reaction [Iron-Dextran Complex results in increased expression of FTH1 protein] (PMID 34044072)
- Diltiazem inhibits the reaction [Iron-Dextran Complex results in increased expression of FTH1 protein] (PMID 27095094)
- [Iron-Dextran Complex results in increased abundance of Iron] which results in increased expression of FTH1 mRNA (PMID 33393188)
- [Iron-Dextran Complex results in increased abundance of Iron] which results in increased expression of FTH1 protein (PMID 38971422)
- Nimodipine inhibits the reaction [Iron-Dextran Complex results in increased expression of FTH1 protein] (PMID 27095094)
- Resveratrol inhibits the reaction [Iron-Dextran Complex results in increased expression of FTH1 protein] (PMID 34044072)
- Verapamil inhibits the reaction [Iron-Dextran Complex results in increased expression of FTH1 protein] (PMID 27095094)
- [Iron-Dextran Complex results in increased abundance of Iron] which results in increased activity of GSR protein (PMID 33393188)
- [Iron-Dextran Complex co-treated with Tetrachlorodibenzodioxin] results in increased expression of GSTM1 protein (PMID 9443932)
- Deferoxamine inhibits the reaction [[Iron-Dextran Complex results in increased abundance of Iron] which results in increased expression of HAMP protein] (PMID 38971422)
- Diltiazem promotes the reaction [Iron-Dextran Complex results in increased expression of HAMP mRNA] (PMID 27095094)
- [Iron-Dextran Complex results in increased abundance of Iron] which results in increased expression of HAMP mRNA (PMID 33393188)
- [Iron-Dextran Complex results in increased abundance of Iron] which results in increased expression of HAMP protein (PMID 38971422)
- Nimodipine promotes the reaction [Iron-Dextran Complex results in increased expression of HAMP mRNA] (PMID 27095094)
- Verapamil promotes the reaction [Iron-Dextran Complex results in increased expression of HAMP mRNA] (PMID 27095094)
- astragaloside A inhibits the reaction [[Iron-Dextran Complex results in increased abundance of Iron] which results in increased expression of IL6 protein] (PMID 33285147)
- [Iron-Dextran Complex results in increased abundance of Iron] which results in increased expression of IL6 protein (PMID 33285147)
- Acetylcysteine inhibits the reaction [[Iron-Dextran Complex results in increased abundance of Iron] which results in increased expression of MMP9 protein] (PMID 38971422)
- Deferoxamine inhibits the reaction [[Iron-Dextran Complex results in increased abundance of Iron] which results in increased expression of MMP9 protein] (PMID 38971422)
- [Iron-Dextran Complex results in increased abundance of Iron] which results in increased expression of MMP9 protein (PMID 38971422)
- Iron-Dextran Complex promotes the reaction [Benzoyl Peroxide results in increased activity of ODC1 protein] (PMID 12065085)
- Iron-Dextran Complex promotes the reaction [cumene hydroperoxide results in increased activity of ODC1 protein] (PMID 12065085)
- Iron-Dextran Complex promotes the reaction [Hydrogen Peroxide results in increased activity of ODC1 protein] (PMID 12065085)
- Iron-Dextran Complex promotes the reaction [mezerein results in increased activity of ODC1 protein] (PMID 12065085)
- Iron-Dextran Complex promotes the reaction [Tetradecanoylphorbol Acetate results in increased activity of ODC1 protein] (PMID 12065085)
- astragaloside A inhibits the reaction [[Iron-Dextran Complex results in increased abundance of Iron] which results in decreased expression of RHO mRNA] (PMID 33285147)
- [Iron-Dextran Complex results in increased abundance of Iron] which results in decreased expression of RHO mRNA (PMID 33285147)
- astragaloside A inhibits the reaction [[Iron-Dextran Complex results in increased abundance of Iron] which results in decreased expression of RPE65 mRNA] (PMID 33285147)
- [Iron-Dextran Complex results in increased abundance of Iron] which results in decreased expression of RPE65 mRNA (PMID 33285147)
- Diltiazem inhibits the reaction [Iron-Dextran Complex results in increased expression of SLC11A2 protein] (PMID 27095094)
- Nimodipine inhibits the reaction [Iron-Dextran Complex results in increased expression of SLC11A2 protein] (PMID 27095094)
- Verapamil inhibits the reaction [Iron-Dextran Complex results in increased expression of SLC11A2 protein] (PMID 27095094)
- [Iron-Dextran Complex results in increased abundance of Iron] which results in increased expression of SLC40A1 mRNA (PMID 33393188)
- astragaloside A inhibits the reaction [[Iron-Dextran Complex results in increased abundance of Iron] which results in increased expression of TNF protein] (PMID 33285147)
- [Iron-Dextran Complex results in increased abundance of Iron] which results in increased expression of TNF protein (PMID 33285147)
- Acetylcysteine inhibits the reaction [[Iron-Dextran Complex results in increased abundance of Iron] which results in increased expression of TNFSF11] (PMID 38971422)
- Deferoxamine inhibits the reaction [[Iron-Dextran Complex results in increased abundance of Iron] which results in increased expression of TNFSF11] (PMID 38971422)
- [Iron-Dextran Complex results in increased abundance of Iron] which results in increased expression of TNFSF11 (PMID 38971422)
- [Iron-Dextran Complex results in increased abundance of Iron] which results in increased expression of TXNIP mRNA (PMID 33393188)
- [Iron-Dextran Complex results in increased abundance of Iron] which results in increased expression of TXNIP protein (PMID 33393188)
- [Iron-Dextran Complex results in increased abundance of Iron] which results in decreased expression of TXNRD1 mRNA (PMID 33393188)
- [Iron-Dextran Complex results in increased abundance of Iron] which results in increased expression of TXNRD1 protein (PMID 33393188)
- Iron-Dextran Complex promotes the reaction [Tetrachlorodibenzodioxin results in decreased activity of UROD protein] (PMID 9443932)

Effects on cell and tissue processes:
- Acetylcysteine inhibits the reaction [[Iron-Dextran Complex results in increased abundance of Iron] which results in increased apoptotic process], in Osteocytes, Cell Line (PMID 38971422)
- Acetylcysteine inhibits the reaction [[Iron-Dextran Complex results in increased abundance of Iron] which results in increased apoptotic process], in Osteocytes (PMID 38971422)
- Deferoxamine inhibits the reaction [[Iron-Dextran Complex results in increased abundance of Iron] which results in increased apoptotic process], in Osteocytes, Cell Line (PMID 38971422)
- Deferoxamine inhibits the reaction [[Iron-Dextran Complex results in increased abundance of Iron] which results in increased apoptotic process], in Osteocytes (PMID 38971422)
- [Iron-Dextran Complex results in increased abundance of Iron] which results in increased apoptotic process, in Osteocytes, Cell Line (PMID 38971422)
- [Iron-Dextran Complex results in increased abundance of Iron] which results in increased apoptotic process, in Osteocytes (PMID 38971422)
- Acetylcysteine inhibits the reaction [[Iron-Dextran Complex results in increased abundance of Iron] which results in increased bone resorption], in Spine, Cancellous Bone (PMID 38971422)
- Acetylcysteine inhibits the reaction [[Iron-Dextran Complex results in increased abundance of Iron] which results in increased bone resorption], in Femur, Cortical Bone (PMID 38971422)
- Acetylcysteine inhibits the reaction [[[Iron-Dextran Complex results in increased abundance of Iron] which results in increased bone resorption] which results in increased cleavage of COL1A1 protein], in Femur, Cancellous Bone (PMID 38971422)
- Deferoxamine inhibits the reaction [[Iron-Dextran Complex results in increased abundance of Iron] which results in increased bone resorption], in Spine, Cancellous Bone (PMID 38971422)
- Deferoxamine inhibits the reaction [[Iron-Dextran Complex results in increased abundance of Iron] which results in increased bone resorption], in Femur, Cortical Bone (PMID 38971422)
- Deferoxamine inhibits the reaction [[[Iron-Dextran Complex results in increased abundance of Iron] which results in increased bone resorption] which results in increased cleavage of COL1A1 protein], in Femur, Cancellous Bone (PMID 38971422)
- [Iron-Dextran Complex results in increased abundance of Iron] which results in increased bone resorption, in Femur, Cancellous Bone (PMID 38971422)
- [Iron-Dextran Complex results in increased abundance of Iron] which results in increased bone resorption, in Spine, Cancellous Bone (PMID 38971422)
- [Iron-Dextran Complex results in increased abundance of Iron] which results in increased bone resorption, in Femur, Cortical Bone (PMID 38971422)
- [[Iron-Dextran Complex results in increased abundance of Iron] which results in increased bone resorption] which results in increased cleavage of COL1A1 protein, in Femur, Cancellous Bone (PMID 38971422)
- Acetylcysteine inhibits the reaction [[Iron-Dextran Complex results in increased abundance of Iron] which results in increased cell population proliferation], in Osteocytes (PMID 38971422)
- Deferoxamine inhibits the reaction [[Iron-Dextran Complex results in increased abundance of Iron] which results in increased cell population proliferation], in Osteocytes (PMID 38971422)
- [Iron-Dextran Complex results in increased abundance of Iron] which results in increased cell population proliferation, in Osteocytes (PMID 38971422)
- astragaloside A inhibits the reaction [[Iron-Dextran Complex results in increased abundance of Iron] which results in decreased cytochrome-c oxidase activity], in Retina, Mitochondria (PMID 33285147)
- [Iron-Dextran Complex results in increased abundance of Iron] which results in decreased cytochrome-c oxidase activity, in Retina, Mitochondria (PMID 33285147)
- Acetylcysteine inhibits the reaction [[Iron-Dextran Complex results in increased abundance of Iron] which results in increased detection of oxidative stress], in Osteocytes (PMID 38971422)
- Acetylcysteine inhibits the reaction [[[Iron-Dextran Complex results in increased abundance of Iron] which results in increased detection of oxidative stress] which results in increased abundance of 8-Hydroxy-2'-Deoxyguanosine], in Osteocytes (PMID 38971422)
- Acetylcysteine inhibits the reaction [[[Iron-Dextran Complex results in increased abundance of Iron] which results in increased detection of oxidative stress] which results in increased abundance of Malondialdehyde], in Serum (PMID 38971422)
- Acetylcysteine inhibits the reaction [[[Iron-Dextran Complex results in increased abundance of Iron] which results in increased detection of oxidative stress] which results in increased abundance of Malondialdehyde], in Osteocytes, Cell Line, Intracellular Space (PMID 38971422)
- Acetylcysteine inhibits the reaction [[[Iron-Dextran Complex results in increased abundance of Iron] which results in increased detection of oxidative stress] which results in increased abundance of Reactive Oxygen Species], in Femur (PMID 38971422)
- Acetylcysteine inhibits the reaction [[[Iron-Dextran Complex results in increased abundance of Iron] which results in increased detection of oxidative stress] which results in increased abundance of Reactive Oxygen Species], in Osteocytes, Cell Line (PMID 38971422)
- Deferoxamine inhibits the reaction [[Iron-Dextran Complex results in increased abundance of Iron] which results in increased detection of oxidative stress], in Osteocytes (PMID 38971422)
- Deferoxamine inhibits the reaction [[[Iron-Dextran Complex results in increased abundance of Iron] which results in increased detection of oxidative stress] which results in increased abundance of 8-Hydroxy-2'-Deoxyguanosine], in Osteocytes (PMID 38971422)
- Deferoxamine inhibits the reaction [[[Iron-Dextran Complex results in increased abundance of Iron] which results in increased detection of oxidative stress] which results in increased abundance of Malondialdehyde], in Serum (PMID 38971422)
- Deferoxamine inhibits the reaction [[[Iron-Dextran Complex results in increased abundance of Iron] which results in increased detection of oxidative stress] which results in increased abundance of Malondialdehyde], in Osteocytes, Cell Line, Intracellular Space (PMID 38971422)
- Deferoxamine inhibits the reaction [[[Iron-Dextran Complex results in increased abundance of Iron] which results in increased detection of oxidative stress] which results in increased abundance of Reactive Oxygen Species], in Femur (PMID 38971422)
- Deferoxamine inhibits the reaction [[[Iron-Dextran Complex results in increased abundance of Iron] which results in increased detection of oxidative stress] which results in increased abundance of Reactive Oxygen Species], in Osteocytes, Cell Line (PMID 38971422)
- [Iron-Dextran Complex results in increased abundance of Iron] which results in increased detection of oxidative stress, in Femur (PMID 38971422)
- [Iron-Dextran Complex results in increased abundance of Iron] which results in increased detection of oxidative stress, in Serum (PMID 38971422)
- [Iron-Dextran Complex results in increased abundance of Iron] which results in increased detection of oxidative stress, in Osteocytes (PMID 38971422)
- [Iron-Dextran Complex results in increased abundance of Iron] which results in increased detection of oxidative stress, in Osteocytes, Cell Line (PMID 38971422)
- [[Iron-Dextran Complex results in increased abundance of Iron] which results in increased detection of oxidative stress] which results in increased abundance of 8-Hydroxy-2'-Deoxyguanosine, in Osteocytes (PMID 38971422)
- [[Iron-Dextran Complex results in increased abundance of Iron] which results in increased detection of oxidative stress] which results in increased abundance of Malondialdehyde, in Serum (PMID 38971422)
- [[Iron-Dextran Complex results in increased abundance of Iron] which results in increased detection of oxidative stress] which results in increased abundance of Malondialdehyde, in Osteocytes, Cell Line, Intracellular Space (PMID 38971422)
- [[Iron-Dextran Complex results in increased abundance of Iron] which results in increased detection of oxidative stress] which results in increased abundance of Reactive Oxygen Species, in Femur (PMID 38971422)
- [[Iron-Dextran Complex results in increased abundance of Iron] which results in increased detection of oxidative stress] which results in increased abundance of Reactive Oxygen Species, in Osteocytes, Cell Line (PMID 38971422)
- astragaloside A inhibits the reaction [[[Iron-Dextran Complex results in increased abundance of Iron] which affects glutathione metabolic process] which results in decreased abundance of Glutathione], in Retina (PMID 33285147)
- astragaloside A inhibits the reaction [[[Iron-Dextran Complex results in increased abundance of Iron] which affects glutathione metabolic process] which results in increased abundance of Glutathione Disulfide], in Retina (PMID 33285147)
- Deferoxamine inhibits the reaction [Iron-Dextran Complex results in increased glutathione metabolic process], in Liver (PMID 34044072)
- Deferoxamine inhibits the reaction [[Iron-Dextran Complex results in increased glutathione metabolic process] which results in decreased abundance of Glutathione], in Liver (PMID 34044072)
- [Iron-Dextran Complex results in increased abundance of Iron] which affects glutathione metabolic process, in Retina (PMID 33285147)
- [Iron-Dextran Complex results in increased abundance of Iron] which affects glutathione metabolic process, in Liver (PMID 33393188)
- [[Iron-Dextran Complex results in increased abundance of Iron] which affects glutathione metabolic process] which results in decreased abundance of Glutathione, in Retina (PMID 33285147)
- [[Iron-Dextran Complex results in increased abundance of Iron] which affects glutathione metabolic process] which results in decreased abundance of Glutathione, in Liver (PMID 33393188)
- [[Iron-Dextran Complex results in increased abundance of Iron] which affects glutathione metabolic process] which results in increased abundance of Glutathione Disulfide, in Retina (PMID 33285147)
- Iron-Dextran Complex results in increased glutathione metabolic process, in Liver (PMID 34044072)
- [Iron-Dextran Complex results in increased glutathione metabolic process] which results in decreased abundance of Glutathione, in Liver (PMID 34044072)
- Resveratrol inhibits the reaction [Iron-Dextran Complex results in increased glutathione metabolic process], in Liver (PMID 34044072)
- Resveratrol inhibits the reaction [[Iron-Dextran Complex results in increased glutathione metabolic process] which results in decreased abundance of Glutathione], in Liver (PMID 34044072)
- [Iron-Dextran Complex results in increased abundance of Iron] which results in increased glutathione peroxidase activity, in Liver (PMID 33393188)
- Deferoxamine inhibits the reaction [[[Iron-Dextran Complex results in increased abundance of Iron] which affects iron ion homeostasis] which results in increased abundance of Iron], in Liver (PMID 38971422)
- Deferoxamine inhibits the reaction [[[Iron-Dextran Complex results in increased abundance of Iron] which affects iron ion homeostasis] which results in increased abundance of Iron], in Spleen (PMID 38971422)
- Deferoxamine inhibits the reaction [[[Iron-Dextran Complex results in increased abundance of Iron] which affects iron ion homeostasis] which results in increased abundance of Iron], in Kidney (PMID 38971422)
- Deferoxamine inhibits the reaction [[[Iron-Dextran Complex results in increased abundance of Iron] which affects iron ion homeostasis] which results in increased abundance of Iron], in Diaphyses (PMID 38971422)
- Deferoxamine inhibits the reaction [[[Iron-Dextran Complex results in increased abundance of Iron] which affects iron ion homeostasis] which results in increased abundance of Iron], in Bone Marrow (PMID 38971422)
- Deferoxamine inhibits the reaction [[[Iron-Dextran Complex results in increased abundance of Iron] which affects iron ion homeostasis] which results in increased abundance of Iron], in Serum (PMID 38971422)
- [Iron-Dextran Complex results in increased abundance of Iron] which affects iron ion homeostasis, in Liver (PMID 38971422)
- [Iron-Dextran Complex results in increased abundance of Iron] which affects iron ion homeostasis, in Spleen (PMID 38971422)
- [Iron-Dextran Complex results in increased abundance of Iron] which affects iron ion homeostasis, in Kidney (PMID 38971422)
- [Iron-Dextran Complex results in increased abundance of Iron] which affects iron ion homeostasis, in Serum (PMID 38971422)
- [Iron-Dextran Complex results in increased abundance of Iron] which affects iron ion homeostasis, in Diaphyses (PMID 38971422)
- [Iron-Dextran Complex results in increased abundance of Iron] which affects iron ion homeostasis, in Bone Marrow (PMID 38971422)
- [[Iron-Dextran Complex results in increased abundance of Iron] which affects iron ion homeostasis] which results in increased abundance of Iron, in Liver (PMID 38971422)
- [[Iron-Dextran Complex results in increased abundance of Iron] which affects iron ion homeostasis] which results in increased abundance of Iron, in Spleen (PMID 38971422)
- [[Iron-Dextran Complex results in increased abundance of Iron] which affects iron ion homeostasis] which results in increased abundance of Iron, in Kidney (PMID 38971422)
- [[Iron-Dextran Complex results in increased abundance of Iron] which affects iron ion homeostasis] which results in increased abundance of Iron, in Serum (PMID 38971422)
- [[Iron-Dextran Complex results in increased abundance of Iron] which affects iron ion homeostasis] which results in increased abundance of Iron, in Diaphyses (PMID 38971422)
- [[Iron-Dextran Complex results in increased abundance of Iron] which affects iron ion homeostasis] which results in increased abundance of Iron, in Bone Marrow (PMID 38971422)
- Deferoxamine inhibits the reaction [Iron-Dextran Complex results in increased iron ion transport], in Liver (PMID 27095094)
- Diltiazem inhibits the reaction [Iron-Dextran Complex results in increased iron ion transport], in Liver (PMID 27095094)
- Iron-Dextran Complex results in increased iron ion transport, in Liver (PMID 27095094)
- Nimodipine inhibits the reaction [Iron-Dextran Complex results in increased iron ion transport], in Liver (PMID 27095094)
- Verapamil inhibits the reaction [Iron-Dextran Complex results in increased iron ion transport], in Liver (PMID 27095094)
- [Iron-Dextran Complex results in increased abundance of Iron] which affects lipid catabolic process, in Liver (PMID 33393188)
- [[Iron-Dextran Complex results in increased abundance of Iron] which affects lipid catabolic process] which results in increased abundance of Malondialdehyde, in Liver (PMID 33393188)
- Deferoxamine inhibits the reaction [Iron-Dextran Complex results in increased lipid oxidation], in Liver (PMID 34044072)
- Deferoxamine inhibits the reaction [[Iron-Dextran Complex results in increased lipid oxidation] which results in increased abundance of Malondialdehyde], in Liver (PMID 34044072)
- Iron-Dextran Complex results in increased lipid oxidation, in Liver (PMID 34044072)
- [Iron-Dextran Complex results in increased lipid oxidation] which results in increased abundance of 4-hydroxy-2-nonenal, in Ovary (PMID 38056807)
- [Iron-Dextran Complex results in increased lipid oxidation] which results in increased abundance of Malondialdehyde, in Liver (PMID 34044072)
- Resveratrol inhibits the reaction [Iron-Dextran Complex results in increased lipid oxidation], in Liver (PMID 34044072)
- Resveratrol inhibits the reaction [[Iron-Dextran Complex results in increased lipid oxidation] which results in increased abundance of Malondialdehyde], in Liver (PMID 34044072)
- Iron-Dextran Complex results in increased membrane lipid catabolic process, in Kidney Cortex (PMID 12087566)
- Iron-Dextran Complex results in increased membrane lipid catabolic process, in Kidney Tubules, Proximal (PMID 12087566)
- Iron-Dextran Complex results in increased membrane lipid catabolic process, in Liver (PMID 1640269)
- Deferoxamine inhibits the reaction [Iron-Dextran Complex results in increased negative regulation of superoxide dismutase activity], in Liver (PMID 34044072)
- Iron-Dextran Complex results in increased negative regulation of superoxide dismutase activity, in Liver (PMID 34044072)
- Resveratrol inhibits the reaction [Iron-Dextran Complex results in increased negative regulation of superoxide dismutase activity], in Liver (PMID 34044072)
- Acetylcysteine inhibits the reaction [[Iron-Dextran Complex results in increased abundance of Iron] which results in increased osteoclast proliferation], in Femur, Cancellous Bone (PMID 38971422)
- Deferoxamine inhibits the reaction [[Iron-Dextran Complex results in increased abundance of Iron] which results in increased osteoclast proliferation], in Femur, Cancellous Bone (PMID 38971422)
- [Iron-Dextran Complex results in increased abundance of Iron] which results in increased osteoclast proliferation, in Femur, Cancellous Bone (PMID 38971422)
- Deferoxamine inhibits the reaction [Iron-Dextran Complex results in increased positive regulation of cytolysis], in Liver (PMID 34044072)
- Iron-Dextran Complex results in increased positive regulation of cytolysis, in Liver (PMID 34044072)
- Resveratrol inhibits the reaction [Iron-Dextran Complex results in increased positive regulation of cytolysis], in Liver (PMID 34044072)
- Deferoxamine inhibits the reaction [Iron-Dextran Complex results in increased positive regulation of reactive oxygen species biosynthetic process], in Liver (PMID 34044072)
- Iron-Dextran Complex results in increased positive regulation of reactive oxygen species biosynthetic process, in Liver (PMID 34044072)
- Resveratrol inhibits the reaction [Iron-Dextran Complex results in increased positive regulation of reactive oxygen species biosynthetic process], in Liver (PMID 34044072)
- Iron-Dextran Complex results in increased sequestering of iron ion, in Liver (PMID 34044072)
- Resveratrol inhibits the reaction [Iron-Dextran Complex results in increased sequestering of iron ion], in Liver (PMID 34044072)
- [Iron-Dextran Complex results in increased abundance of Iron] which results in increased thioredoxin-disulfide reductase activity, in Liver (PMID 33393188)
